MNXR201775: reaction in the MetaNetX namespace

Reaction: 1,6-dihydroxyphenazine N(5)-oxide + O2 + NADPH = 1,6-dihydroxyphenazine N(5),N(10)-dioxide + NADP(+) + H2O
Mass and charge balanced.
Compounds:
- 1,6-dihydroxyphenazine N(5)-oxide (MNXM1377725; chebi:192371), C12H7N2O3, charge -1, SMILES [O-]C1=CC=CC2=NC3=C(C=CC=C3O)[N+]([O-])=C12
- O2 (MNXM735438; chebi:15379), O2, charge 0, SMILES O=O
- NADPH (MNXM738702; chebi:57783), C21H26N7O17P3, charge -4, SMILES NC(=O)C1=CN([C@@H]2O[C@H](COP(=O)([O-])OP(=O)([O-])OC[C@H]3O[C@@H](N4C=NC5=C4N=CN=C5N)[C@H](OP(=O)([O-])[O-])[C@@H]3O)[C@@H](O)[C@H]2O)C=CC1
- 1,6-dihydroxyphenazine N(5),N(10)-dioxide (MNXM1377726; chebi:192372), C12H6N2O4, charge -2, SMILES [O-]C1=CC=CC2=C1[N+]([O-])=C1C=CC=C([O-])C1=[N+]2[O-]
- NADP(+) (MNXM5; chebi:58349), C21H25N7O17P3, charge -3, SMILES NC(=O)C1=CC=C[N+]([C@@H]2O[C@H](COP(=O)([O-])OP(=O)([O-])OC[C@H]3O[C@@H](N4C=NC5=C4N=CN=C5N)[C@H](OP(=O)([O-])[O-])[C@@H]3O)[C@@H](O)[C@H]2O)=C1
- H2O (WATER; mnx:WATER), H2O, charge 0, SMILES [H]O[H]

The same reaction in each source database:
- Rhea 72651: 1,6-dihydroxyphenazine N(5)-oxide + NADPH + O2 = 1,6-dihydroxyphenazine N(5),N(10)-dioxide + NADP(+) + H2O
